TFF1: pathway-derived functional interactions
Reactome functional interaction network. Organism: Homo sapiens.

TFF1 acts on [activation] CTNNB1, GH1, GHR, GRB2, SHC1.
TFF1 is acted on by [expression control] ARNT, BATF, ESR1, JUN, PAX5, SIX5, SPI1, YY1.
TFF1 is functionally linked, without direction, to [same complex, shared input] CSK.